Pathway figure: Function and Mechanism of Long Noncoding RNAs in Adipogenic Differentiation
Paper: The Function and Mechanism of Long Noncoding RNAs in Adipogenic Differentiation. Junhao Chen, et al. Genes (Basel). 2024 Jul;15(7). PMC11275360, F3
Automatic matches of the figure's words to Homo sapiens gene names (unchecked): APC, CTNNB1, DVL3, H19

Caption: lncRNA regulates adipocyte differentiation through Wnt signaling pathway (“❌” indicates when there is no Wnt signaling)
